Organism: Homo sapiens
Category: Signaling

Description
OX40 is a type 1 transmembrane glycoprotein, reported nearly 30 years ago as a cell surface antigen expressed on activated T cells. Since its discovery, it has been validated as a bone fide costimulatory molecule for T cells and member of the TNF receptor family. Tumor necrosis factor receptor superfamily, member 4 (TNFRSF4), also known as CD134 and OX40 receptor, is a fellow of the TNFR-superfamily of receptors. It is a protein which in humans is encoded by the TNFRSF4 gene which contains 9 exons. It also has been demonstrated to have a key role in the survival and homeostasis of effector and memory T cells in transplantation and autoimmunity. OX40 is not constitutively expressed on resting naive T cells, unlike CD28. As a secondary co-stimulatory immune checkpoint molecule, it expresses after 24 to 72 hours following activation; its ligand, OX40L, is also not expressed on resting antigen presenting cells and resting naive T cells, but is following their activation. Expression of OX40 is dependent on full activation of the T cell and the expression of CD28; without CD28, expression of OX40 is delayed and of fourfold lower levels.

Proteins
Interleukin-2 (IL2, P60568); Tumor necrosis factor receptor superfamily member 6 (FAS, P25445); Tumor necrosis factor receptor superfamily member 4 (TNFRSF4, P43489)

Compounds and other labels in the diagram
Cell Death; Cytokine Production; Differentiation; Effective Cell; Naive; T Cell life/expansion

References
PMID 28092803, PMID 29949525

Pathway: OX40 Signaling Pathway (PW120522)